Organism: Homo sapiens
Assembly: Heterododecamer

Components:
DYNC1I1 (Cytoplasmic dynein 1 intermediate chain 1, UniProt O14576), 2 copies
DYNLT3 (Dynein light chain Tctex-type 3, UniProt P51808), 2 copies
DYNC1H1 (Cytoplasmic dynein 1 heavy chain 1, UniProt Q14204), 2 copies
DYNLL2 (Dynein light chain 2, cytoplasmic, UniProt Q96FJ2), 2 copies
DYNLRB1 (Dynein light chain roadblock-type 1, UniProt Q9NP97), 2 copies
DYNC1LI1 (Cytoplasmic dynein 1 light intermediate chain 1, UniProt Q9Y6G9), 2 copies

Disease: CHARCOT-MARIE-TOOTH DISEASE, AXONAL, TYPE 2O [MIM:614228; MONDO:0018993]: An axonal form of Charcot-Marie-Tooth disease, a disorder of the peripheral nervous system, characterized by progressive weakness and atrophy, initially of the peroneal muscles and later of the distal muscles of the arms. Charcot-Marie-Tooth disease is classified in two main groups on the basis of electrophysiologic properties and histopathology: primary peripheral demyelinating neuropathies (designated CMT1 when they are dominantly inherited) and primary peripheral axonal neuropathies (CMT2). Neuropathies of the CMT2 group are characterized by signs of axonal degeneration in the absence of obvious myelin alterations, normal or slightly reduced nerve conduction velocities, and progressive distal muscle weakness and atrophy.
PDB structures: 5OWO, 6F1V
Evidence: biological system reconstruction evidence based on paralogy evidence used in manual assertion (ECO:0005546)
References: PMID 19229290, PMID 24986880, PMID 33957056, PMID 30016153, PMID 35006274, PMID 36973253

Complex: Dynein-1 complex, variant 14
Complex Portal accession: CPX-26383

Multi-protein molecular motor. Dynein-1 is one of three major classes of dynein, which share a conserved motor domain that couples ATP hydrolysis with conformational changes to power intracellular retrograde movement of cargoes including vesicles and organelles along microtubules within the cytoplasm. Depletion of DYNC1LI1 present in this complex is thought to reduce dynein-1 binding to spindle assembly checkpoint proteins which ensure correct orientation of sister chromatids needed for the proper segregation during anaphase. Mutations in DYNC1H1 have been implicated in neurological disorders including an axonal form of Charcot-Marie-Tooth disease.

Properties: Roughly around 1.4MDa, Dynein-1 is composed of 12 copies of six different proteins in humans. Dynein-1 is typically composed of three types of light chains (LC) commonly shared between dyneins, and three chains specific to dynein-1, which includes the force-generating motor-domain-containing heavy chains DYNC1H1 with a ring of six ATPases associated with diverse cellular activities (AAA+) modules. The other components arise from a pool of two LC-intermediates, DYNC1LI1/2, four LCs DYNLRB1/2, DYNLL1/2, DYNLT1/3, and two different intermediate chains (ICs), DYNC1I1 and DYNC1I2. The Light ICs serve as a major binding interface for cargo-adaptor proteins, the ICs interact with dynactin (CPX-26352) while the LCs are reported to bind to distinct cargo protein subsets to create diversity in cargo-dynein interactions.

Gene Ontology: microtubule binding (GO:0008017); cytoplasmic dynein complex (GO:0005868); cytoskeletal motor activity (GO:0003774); positive regulation of intracellular transport (GO:0032388); positive regulation of mitotic cell cycle spindle assembly checkpoint (GO:0090267)